probable acetyltransferase (PA2105)

Organism: Pseudomonas aeruginosa PAO1
Location: Cytoplasmic
General function: cysteine biosynthetic process from serine
Specific function: serine O-acetyltransferase activity

Gene Ontology:
Component: cytoplasm
Function: serine O-acetyltransferase activity
Process: cysteine biosynthetic process from serine